RHEA:69500: L-arginyl-[protein] + NAD(+) = ADP-riboxanated L-argininyl-[protein] + nicotinamide + NH4(+) + H(+)

Left side:
- L-arginyl-[protein]: GENERIC:10532; reactive part L-arginine residue (CHEBI:29965)
- NAD(+) [NAD(1−)]: CHEBI:57540; formula C21H26N7O14P2, charge -1; SMILES NC(=O)c1ccc[n+]([C@@H]2O[C@H](COP(=O)([O-])OP(=O)([O-])OC[C@H]3O[C@@H](n4cnc5c(N)ncnc54)[C@H](O)[C@@H]3O)[C@@H](O)[C@H]2O)c1
Right side:
- ADP-riboxanated L-argininyl-[protein]: GENERIC:17719; reactive part ADP-2'-imine-ribofurano[1',2':4,5]oxazolidine residue (CHEBI:184300)
- nicotinamide: CHEBI:17154; formula C6H6N2O, charge 0; SMILES NC(=O)c1cccnc1
- NH4(+) [ammonium]: CHEBI:28938; formula H4N, charge 1; SMILES [NH4+]
- H(+) [hydron]: CHEBI:15378; formula H, charge 1; SMILES [H+]
Reaction SMILES (left to right): *N[C@@H](CCCNC(N)=[NH2+])C(*)=O.NC(=O)C1=CC=C[N+]([C@@H]2O[C@H](COP(=O)([O-])OP(=O)([O-])OC[C@H]3O[C@@H](N4C=NC5=C4N=CN=C5N)[C@H](O)[C@@H]3O)[C@@H](O)[C@H]2O)=C1>>*N[C@@H](CCCN1C(=N)O[C@]2([H])[C@H](O)[C@@H](COP(=O)([O-])OP(=O)([O-])OC[C@H]3O[C@@H](N4C=NC5=C4N=CN=C5N)[C@H](O)[C@@H]3O)O[C@]12[H])C(*)=O.NC(=O)C1=CC=CN=C1.[H][N+]([H])([H])[H].[H+]
Status: approved, chemically balanced.
Gene Ontology function: GO:0140740 ADP-riboxanase-[protein] activity
Comment: Multi-step reaction: RHEA:75883 and RHEA:75887

Enzymes curated in Swiss-Prot (7 proteins, 4 organisms):
- Chromobacterium sp. (strain ATCC 53434 / SC 14030): ospC3, Arginine ADP-riboxanase OspC3 (A0A2H5DV25; physiological direction left-to-right; experimental; PMID:34671164)
- Chromobacterium violaceum (strain ATCC 12472 / DSM 30191 / JCM 1249 / CCUG 213 / NBRC 12614 / NCIMB 9131 / NCTC 9757 / MK): copC, Arginine ADP-riboxanase CopC (Q7NWF2; physiological direction left-to-right; experimental; PMID:34671164, PMID:35338844, PMID:35446120, PMID:36423631)
- Escherichia coli: ospC3, Arginine ADP-riboxanase OspC3 (P0DV36; physiological direction left-to-right; experimental; PMID:34671164)
- Shigella flexneri: ospC3, Arginine ADP-riboxanase OspC3 (A0A0H2US87; physiological direction left-to-right; experimental; PMID:34671164, PMID:35338844, PMID:35568036, PMID:36624349); ospC4, Arginine ADP-riboxanase OspC4 (A0A0H2USP8; physiological direction left-to-right; experimental; PMID:35338844); ospC1, Arginine ADP-riboxanase OspC1 (Q8VSJ7; physiological direction left-to-right; experimental; PMID:34671164, PMID:35338844); ospC2, Arginine ADP-riboxanase OspC2 (Q8VSL8; physiological direction left-to-right; experimental; PMID:34671164, PMID:35338844)

Literature: PMID:34671164, PMID:36423631
